pykF
Escherichia coli K-12 MG1655, RegulonDB 14.5

Location: 1755698-1757110, forward strand
Promoter sequences: the transcription start is the capital letter

Genes in order:
1. pykF (b1676): pyruvate kinase 1

Transcription units:
- pykF, from promoter pykFp1 (sigma70), start -35 from pykF, sequence gcaccaccactttcgtaataccggattcgctttccggcagtgcgcccagaaagcaagtttCtcccatccttctcaacttaa. Weak evidence, PMID 21272324.
- pykF, from promoter pykFp2 (sigma70), start -98 from pykF, sequence ggctgagacacaagcacacattcctctgcacgctttttcgatgtcacctatccttagagcGaggcaccaccactttcgtaa. Weak evidence, PMID 21272324.
- pykF, from promoter pykFp3, start -81 from pykF, sequence acattcctctgcacgctttttcgatgtcacctatccttagagcgaggcaccaccactttcGtaataccggattcgctttcc. Weak evidence, PMID 21272324.
- pykF, from promoter pykFp4 (sigma38), start -98 from pykF, sequence ggctgagacacaagcacacattcctctgcacgctttttcgatgtcacctatccttagagcGaggcaccaccactttcgtaa. Weak evidence, PMID 21272324.
- pykF, from promoter pykFp5 (sigma38), start -35 from pykF, sequence gcaccaccactttcgtaataccggattcgctttccggcagtgcgcccagaaagcaagtttCtcccatccttctcaacttaa. Weak evidence, PMID 21272324.
- pykF, from promoter pykFp (sigma70), start -231 from pykF, sequence atattttttgaaacgctgtttttgttttccttttggattaatttcagcgtataatgcgcgCcaattgactcttgaatggtt; repressed by Cra. Weak evidence, PMID 8550429, 21272324.
